Pathway figure: Carbon dot sensitized Cu3P sonozymes for cuproptosis-enhanced and heterojunction-amplified sono-immunotherapy through activating cGAS-STING pathway
Paper: Carbon dot sensitized Cu3P sonozymes for cuproptosis-enhanced and heterojunction-amplified sono-immunotherapy through activating cGAS-STING pathway. Shangwei Xu, et al. J Nanobiotechnology. 2025;23(NA). PMC12750847, F1
Text mining of the figure suggests these Homo sapiens genes: CP, HMGB1, CD4, IRF3

Caption: Schematic illustration of the preparation of CD/Cu3P for heterojunction-augmented and cuproptosis-enhanced sono-immunotherapy through activating cGAS-STING pathway
